A glycan

[Properties]
Mass: 1551.4
Composition: (Gal)3 (GalNAc)1 (GlcNAc)2 (LFuc)1 (Neu5Ac)1

Name of this glycan: (Gal)3 (GalNAc)1 (GlcNAc)2 (LFuc)1 (Neu5Ac)1
KEGG glycan G04689

[Cross-references]
CCSD
GlyTouCan: G59212FY
JCGGDB: JCGG-STR011132
